MNXR182429: 1.8.1.4-RXN.c.araexp.BCAA-dehydrogenase-lipoyl_Oxo-glutarate-dehydrogenase-DH-lipoyl

Reaction: NADH + H(+) + BCAA-dehydrogenase-lipoyl = Oxo-glutarate-dehydrogenase-DH-lipoyl + NAD(+)
Mass and charge balanced.
EC numbers: 1.8.1.4 (dihydrolipoyl dehydrogenase)

The same reaction in each source database:
- ModelSEED rxn37654 (1.8.1.4-RXN.c.araexp.BCAA-dehydrogenase-lipoyl_Oxo-glutarate-dehydrogenase-DH-lipoyl): NAD + Oxo-glutarate-dehydrogenase-DH-lipoyl = NADH + H+ + BCAA-dehydrogenase-lipoyl
- ModelSEED rxn37896 (1.8.1.4-RXN.d.maizeexp.BCAA-dehydrogenase-lipoyl_Oxo-glutarate-dehydrogenase-DH-lipoyl): NAD + Oxo-glutarate-dehydrogenase-DH-lipoyl = NADH + H+ + BCAA-dehydrogenase-lipoyl
- ModelSEED rxn37901 (1.8.1.4-RXN.r.maizeexp.BCAA-dehydrogenase-lipoyl_Oxo-glutarate-dehydrogenase-DH-lipoyl): NAD + Oxo-glutarate-dehydrogenase-DH-lipoyl = NADH + H+ + BCAA-dehydrogenase-lipoyl
